yxaD
Bacillus subtilis 168, DBTBS 4.1

Genes
Genes Synonyms Direction Genome position Function COG ID
yxaD
- 4109185..4109616 COG1846K

Operon evidence: Northern blotting (0.6 kb transcript); upstream and downstream gene are on the opposite strand
Reference: Yoshida K, et al. (2000)

Promoters

No Data

Terminator

Terminator sequence Absolute position Position from stop codon Free energy [kcal/mol] Downstream of
AAAAACCCATGGTTCGCTGGAACAGCATGGGTTTTTCTTATGGTCA
     >>>>>>>>>>    <<<<<<<<<<<<
4109148..4109173
12..37
-12.7
yxaD
